Myosin light chain (cpd11799) in ModelSEED biochemistry

formula CHNO2R, charge -2, mass 132.0; SMILES *NC(=O)[C@H](CO)NC(*)=O

Synonyms: Acetyl-CoA-carboxylases; All-apo-ACPs; Apo-EntB; Apo-EntF; Glycoprotein-L-Serine; LYS2-peptidyl-carrier-protein; Phosphoacetylglucosamine-Mutase; Phosphoglucomutase

KEGG C01003; MetaCyc Acetyl-CoA-carboxylases, All-apo-ACPs, Apo-EntB

Formed in:
- H2O + Myosin light chain phosphate <=> Phosphate + Myosin light chain (rxn06326, EC 3.1.3.53)
- N-Acetyl-D-glucosamine 6-phosphate + [Pyruvate kinase] phosphate <=> Myosin light chain + N-ACETYL-D-GLUCOSAMINE-16-BIS-P (rxn40609)
- H2O + Wnt-Protein-O-9Z-hexadecenoyl-L-serine <=> H+ + Palmitoleic acid + Myosin light chain (rxn41337, EC 3.1.1.98)
- H2O + ACP <=> H+ + Phosphopantetheine + Myosin light chain (rxn42581, EC 3.1.4.14)
- H2O + [Pyruvate kinase] phosphate <=> Phosphate + Myosin light chain (rxn43140, EC 3.1.3.43, 3.1.3.44)
- D-Glucosamine phosphate + [Pyruvate kinase] phosphate <=> Myosin light chain + glucosamine-1,6-diphosphate (rxn46767)
- Glucose-1-phosphate + [Pyruvate kinase] phosphate <=> D-glucose-1,6-biphosphate + Myosin light chain (rxn46990)
Consumed in:
- ATP + Myosin light chain <=> ADP + H+ + Myosin light chain phosphate (rxn06325, EC 2.7.11.18)
- CoA + Myosin light chain <=> Adenosine 3-5-bisphosphate + H+ + ACP (rxn40782, EC 2.7.8.7)
- ATP + Myosin light chain <=> ADP + H+ + [Pyruvate kinase] phosphate (rxn40899, EC 2.7.11.2, 2.7.11.27)
- Palmitoyl-CoA + Myosin light chain <=> CoA + O-Palmitoylglycoprotein (rxn42036, EC 2.3.1.142)
- Myosin light chain + N-ACETYL-D-GLUCOSAMINE-16-BIS-P <=> [Pyruvate kinase] phosphate + N-Acetyl-alpha-D-glucosamine 1-phosphate (rxn43728)
- Myosin light chain + 16:1-delta9-CoA <=> CoA + Wnt-Protein-O-9Z-hexadecenoyl-L-serine (rxn44638, EC 2.3.1.250)
- CoA + Myosin light chain <=> Adenosine 3-5-bisphosphate + H+ (rxn46845)
- Myosin light chain + glucosamine-1,6-diphosphate <=> D-Glucosamine1-phosphate (rxn47284)
- D-glucose-1,6-biphosphate + Myosin light chain <=> D-glucose-6-phosphate + [Pyruvate kinase] phosphate (rxn47779)